de novo biosynthesis of pyrimidine ribonucleotides
Organism: Saccharomyces cerevisiae S288C
Type: Gene Ontology causal activity model
Gene products: URA1, URA10, URA2, URA3, URA4, URA5, URA6, URA7, URA8, YNK1

Activities:
1. carbamoyl-phosphate synthase (glutamine-hydrolyzing) activity, enabled by URA2 [GO_REF:0000123]
   water + hydrogencarbonate + ATP(4-) + L-glutamine zwitterion => hydron + L-glutamate(1-) + hydrogenphosphate + ADP(3-) + carbamoyl phosphate(2-) [GO_REF:0000123]
   occurs in: cytosol [GO_REF:0000123]
   part of: 'de novo' pyrimidine nucleobase biosynthetic process [GO_REF:0000123]

2. aspartate carbamoyltransferase activity, enabled by URA2 [GO_REF:0000123]
   L-aspartate(1-) + carbamoyl phosphate(2-) => hydron + N-carbamoyl-L-aspartate(2-) + hydrogenphosphate [GO_REF:0000123]
   occurs in: cytosol [GO_REF:0000123]
   part of: 'de novo' pyrimidine nucleobase biosynthetic process [GO_REF:0000123]

3. dihydroorotase activity, enabled by URA4 [GO_REF:0000123]
   hydron + N-carbamoyl-L-aspartate(2-) => water + (S)-dihydroorotate [GO_REF:0000123]
   occurs in: cytosol [GO_REF:0000123]
   part of: 'de novo' pyrimidine nucleobase biosynthetic process [GO_REF:0000123]

4. dihydroorotate dehydrogenase activity, enabled by URA1 [GO_REF:0000123]
   (S)-dihydroorotate + quinone => hydroquinone + orotate [GO_REF:0000123]
   part of: 'de novo' pyrimidine nucleobase biosynthetic process [GO_REF:0000123]

5. orotate phosphoribosyltransferase activity, enabled by URA10 [GO_REF:0000123]
   orotate + 5-O-phosphonato-alpha-D-ribofuranosyl diphosphate(5-) => orotidine 5'-phosphate(3-) + diphosphoric acid [GO_REF:0000123]
   occurs in: cytosol [GO_REF:0000123]
   part of: 'de novo' pyrimidine nucleobase biosynthetic process [GO_REF:0000123]

6. orotate phosphoribosyltransferase activity, enabled by URA5 [GO_REF:0000123]
   orotate + 5-O-phosphonato-alpha-D-ribofuranosyl diphosphate(5-) => diphosphoric acid + orotidine 5'-phosphate(3-) [GO_REF:0000123]
   occurs in: cytosol [GO_REF:0000123]
   part of: 'de novo' pyrimidine nucleobase biosynthetic process [GO_REF:0000123]

7. orotidine-5'-phosphate decarboxylase activity, enabled by URA3 [GO_REF:0000123]
   hydron + orotidine 5'-phosphate(3-) => carbon dioxide + uridine 5'-monophosphate(2-) [GO_REF:0000123]
   occurs in: cytosol [GO_REF:0000123]
   part of: 'de novo' pyrimidine nucleobase biosynthetic process [GO_REF:0000123]

8. obsolete (d)CMP kinase activity, enabled by URA6 [GO_REF:0000123]
   ATP(4-) + uridine 5'-monophosphate(2-) => ADP(3-) + UDP(3-) [GO_REF:0000123]
   occurs in: cytosol [GO_REF:0000123]
   part of: 'de novo' pyrimidine nucleobase biosynthetic process [GO_REF:0000123]

9. CTP synthase activity, enabled by URA7 [GO_REF:0000123]
   water + ATP(4-) + UTP(4-) + L-glutamine zwitterion => hydron + L-glutamate(1-) + CTP(4-) + hydrogenphosphate + ADP(3-) [GO_REF:0000123]
   occurs in: cytosol [GO_REF:0000123]
   part of: 'de novo' pyrimidine nucleobase biosynthetic process [GO_REF:0000123]

10. CTP synthase activity, enabled by URA8 [GO_REF:0000123]
   UTP(4-) + L-glutamine zwitterion + water + ATP(4-) => hydrogenphosphate + hydron + ADP(3-) + L-glutamate(1-) + CTP(4-) [GO_REF:0000123]
   occurs in: cytosol [GO_REF:0000123]
   part of: 'de novo' pyrimidine nucleobase biosynthetic process [GO_REF:0000123]

11. nucleoside diphosphate kinase activity, enabled by YNK1 [GO_REF:0000123]
   ATP(4-) + UDP(3-) => ADP(3-) + UTP(4-) [GO_REF:0000123]
   occurs in: cytosol [GO_REF:0000123]
   part of: 'de novo' pyrimidine nucleobase biosynthetic process [GO_REF:0000123]